BMS 310705
Homo sapiens, Comparative Toxicogenomics Database, MeSH C478223

BMS 310705 results in increased activity of protein:
- CASP3, CASP9 (PMID 14529678)

Effects on cell and tissue processes:
- BMS 310705 results in increased apoptotic process, in Tumor Cells, Cultured (PMID 14529678)
